Reaction: (6-hydroxy-indol-3-yl)acetyl-L-valine (MNXM14975) = Indole-3-acetyl-L-valine (MNXM727206)
Not balanced or not checked.
Compounds:
- (6-hydroxy-indol-3-yl)acetyl-L-valine (MNXM14975; metacycM:CPD-9583), C15H17N2O4, charge -1, SMILES CC(C)[C@H](NC(=O)CC1=CNC2=C1C=CC(O)=C2)C(=O)[O-]
- Indole-3-acetyl-L-valine (MNXM727206; chebi:177043), C15H18N2O3, charge 0, SMILES CC(C)[C@H](NC(=O)CC1=CNC2=C1C=CC=C2)C(=O)O

The same reaction in each source database:
- MetaCyc: (indol-3-yl)acetyl-L-valine => (6-hydroxy-indol-3-yl)acetyl-L-valine
- ModelSEED: IAA-Val = 6-OH-IAA-Val

Names: RXN-9079.c

Source identifiers: MetaCyc RXN-9079, ModelSEED rxn25357
MetaNetX MNXR122630
